VCP: innate immunity interactions
Curated in InnateDB. Organism: Homo sapiens.

- ADRB2 physically associates with VCP (physical association). coimmunoprecipitation, epithelial cell, embryonic kidney cell line, PMID 23798571
- RNF2 (RING1B) physically associates with VCP (physical association). anti bait coimmunoprecipitation, epithelial cell, prostate gland, PMID 24457600
- RNF31 (HOIP) physically associates with VCP (physical association). coimmunoprecipitation, epithelial cell, embryonic kidney cell line, PMID 24461064